Proposed model of the cardiac sarcostat
Come Together: Protein Assemblies, Aggregates and the Sarcostat at the Heart of Cardiac Myocyte Homeostasis. Moydul Islam, et al. Front Physiol. 2020;11:586. PMC7287178, F2

Proposed model of the cardiac sarcostat. In this model, mRNA and proteins are located in stoichiometric excess, in vicinity of the sarcomere, as a myocytoplasmic pool. As most sarcomeric proteins are highly insoluble and aggregate prone, concerted action of a variety of sarcomeric chaperones (in green letters) and chaperone associated sarcomeric proteins (in red letters) is required to ensure normal sarcomere structure and function. These chaperones also appear to be integral to sarcomere assembly as well as repair and maintenance of sarcomeric proteins, in situ. When the damaged proteins are detected (often due to exposure of kinase sites) by the “sarcostat damage sensing mechanism,” the proteins are removed from the sarcomere (via sarcomeric calpains) and returned to the myocytoplasmic reserve pool. When sarcomeric proteins acquire unfolded states due to nascent status, or are misfolded as a result of synthetic errors or due to damage, sarcostat chaperones assist in their refolding and in enabling dynamic equilibrium between the sarcomere-associated and the reserve pools. The proteins that are beyond the capacity of the refolding mechanism or require to be stored in the anticipation of continued stress, undergo aggregation under the action of Bag3, CryAB, and p62. As a result of liquid-liquid phase transition, these proteins and their cognate chaperones remain outside the osmotic load of the cell, stacked in a compact arrangement due to their intrinsic disordered domains (IDRs). These aggregates can be a source to release protein back in to the myocytoplasmic pool and, thus, the sarcomere. Normal lysosomal function and, possibly mitochondrial aggregate uptake (via a pathway termed as “MAGIC,” see text), result in continuous flux of these aggregates. In addition, normal proteolysis of isolated proteins occurs via the ubiquitin proteasome system and the autophagy-lysosomal pathway. During states when the ubiquitin proteasome pathway is inhibited, proteins are diverted into storage as protein aggregates or for degradation via the autophagy-lysosomal pathway. As many disease states also result in lysosomal dysfunction, the accumulation of the protein aggregates accompanies failure of the sarcostat. In these states, upregulation of the sarcostat protein degradation machinery (both UPS and ALP), results in improved sarcomeric protein quality, while concurrently increasing aggregate removal.

Text mining of the figure suggests these Homo sapiens genes: CRYAB, NBR1, BAG3, HSPB6, HSPB8, CA3
Text mining of the figure suggests these Mus musculus genes: Cryab, Nbr1, Bag3, Hspb6, Hspb8
